trans-2-C22-CoA (cpd16839) in ModelSEED biochemistry

Formed in:
- 3-hydroxy-C22-CoA <=> H2O + trans-2-C22-CoA (rxn13167)
Consumed in:
- NADPH + H+ + trans-2-C22-CoA <=> NADP + C22-CoA (rxn13103)